# GMP synthetase (GMP synthase [glutamine-hydrolyzing], guaA, UniProt B7UXJ9)

Organism: Pseudomonas aeruginosa LESB58
EC: 6.3.5.2
Copies in the complex: 2

## Function
Catalyzes the synthesis of GMP from XMP.

## Reactions catalysed
Xanthylic acid + Adenosine triphosphate + L-Glutamine + Water => Adenosine monophosphate + Pyrophosphate + L-Glutamic acid + 2 Hydrogen Ion + Guanosine monophosphate